MNXR203134: reaction in the MetaNetX namespace

Reaction: 4-hydroxylamino-2-nitrotoluene + 2 NADP(+) + H2O = 2 H(+) + 2,4-dinitrotoluene + 2 NADPH
Mass and charge balanced.
Compounds:
- 4-hydroxylamino-2-nitrotoluene (MNXM1411680; chebi:231447), C7H8N2O3, charge 0, SMILES CC1=CC=C(NO)C=C1[N+](=O)[O-]
- NADP(+) (MNXM5; chebi:58349), C21H25N7O17P3, charge -3, SMILES NC(=O)C1=CC=C[N+]([C@@H]2O[C@H](COP(=O)([O-])OP(=O)([O-])OC[C@H]3O[C@@H](N4C=NC5=C4N=CN=C5N)[C@H](OP(=O)([O-])[O-])[C@@H]3O)[C@@H](O)[C@H]2O)=C1
- H2O (WATER; mnx:WATER), H2O, charge 0, SMILES [H]O[H]
- H(+) (MNXM1; mnx:PROTON), H, charge 1, SMILES [H+]
- 2,4-dinitrotoluene (MNXM5441; chebi:920), C7H6N2O4, charge 0, SMILES CC1=CC=C([N+](=O)[O-])C=C1[N+](=O)[O-]
- NADPH (MNXM738702; chebi:57783), C21H26N7O17P3, charge -4, SMILES NC(=O)C1=CN([C@@H]2O[C@H](COP(=O)([O-])OP(=O)([O-])OC[C@H]3O[C@@H](N4C=NC5=C4N=CN=C5N)[C@H](OP(=O)([O-])[O-])[C@@H]3O)[C@@H](O)[C@H]2O)C=CC1

The same reaction in each source database:
- Rhea 80191: 2,4-dinitrotoluene + 2 NADPH + 2 H(+) = 4-hydroxylamino-2-nitrotoluene + 2 NADP(+) + H2O
